Pathway figure: Overview of the polyamine biosynthetic pathway
Paper: Structural Biology of S-Adenosylmethionine Decarboxylase. Shridhar Bale, et al. Amino Acids. ;38(2):451-460. PMC2847442, F1

Caption: Overview of the polyamine biosynthetic pathway. The biosynthetic enzymes are highlighted in pink and the degradative enzymes are highlighted in yellow. Putrescine is colored blue. The aminopropyl group transferring from dcAdoMet to polyamines is colored red.
